Organism: Homo sapiens
Source: UniProt tissue, tissue

Members (19):
1. ANO10, CADPS, CADPS2, DDO, DIP2B, GABBR2, GPR61, HCAR1, KCNH3, LRRC4C, PLD3, PTGES2, SERAC1, SHC3, SLC29A1, SLC29A4, TDP2, TIAM2, TOX3

Category: Frontal